Relations of Homo sapiens RPS6KA5 in PhosphoSitePlus, through Pathway Commons

RPS6KA5 controls phosphorylation of ATF1 [PMID 8887554, 9687510, 11335727, 11909979, 12414794, 12660819 and 11 more]; ATXN1 [PMID 12741986, 12757707, 15757972, 15824120, 17540008, 20037628 and 18 more]; CBX3 [PMID 16083285, 16531993, 16964243, 17242207, 17287340, 18212344 and 32 more]; CREB1 [PMID 1545823, 2052361, 2573431, 7551568, 7608156, 7798217 and 137 more]; ELK1 [PMID 8262053, 8688081, 8887554, 9130707, 10637505, 11145955 and 22 more]; H2AC11 [PMID 15010469, 16319397, 21406692, 28784805]; H2AC13 [PMID 15010469, 16319397, 21406692, 28784805]; H2AC15 [PMID 15010469, 16319397, 21406692, 28784805]; H2AC16 [PMID 15010469, 16319397, 21406692, 28784805]; H2AC17 [PMID 15010469, 16319397, 21406692, 28784805]; H3C1 [PMID 6281254, 10856237, 10911985, 10949293, 11314006, 11441012 and 183 more]; H3C10 [PMID 6281254, 10856237, 10911985, 10949293, 11314006, 11441012 and 183 more]; H3C11 [PMID 6281254, 10856237, 10911985, 10949293, 11314006, 11441012 and 183 more]; H3C12 [PMID 6281254, 10856237, 10911985, 10949293, 11314006, 11441012 and 183 more]; H3C2 [PMID 6281254, 10856237, 10911985, 10949293, 11314006, 11441012 and 183 more]; H3C3 [PMID 6281254, 10856237, 10911985, 10949293, 11314006, 11441012 and 183 more]; H3C4 [PMID 6281254, 10856237, 10911985, 10949293, 11314006, 11441012 and 183 more]; H3C6 [PMID 6281254, 10856237, 10911985, 10949293, 11314006, 11441012 and 183 more]; H3C7 [PMID 6281254, 10856237, 10911985, 10949293, 11314006, 11441012 and 183 more]; H3C8 [PMID 6281254, 10856237, 10911985, 10949293, 11314006, 11441012 and 183 more]; KDM3A [PMID 21406692, 22424773, 23312004, 24719451, 25159151, 25535969 and 2 more]; LRRC8A [PMID 17081983, 18578522, 19651622, 20071362, 20363803, 21406692 and 13 more]; RARA [PMID 16769902, 19078967, 20215566, 23382200, 23637584, 27419624]; RELA [PMID 9660950, 11027313, 11931769, 12230568, 12628924, 12881425 and 58 more]; SRF [PMID 1547771, 8413226, 10318869, 11859076, 12660819, 12684542 and 7 more].
RPS6KA5 controls phosphorylation of TH [PMID 7901013, 9553069, 9920892, 12421349, 14570886, 16644734 and 5 more]; WNK1 [PMID 14611643, 16081417, 20068231, 20736484, 22119528, 23882029 and 4 more].
RPS6KA5 has its phosphorylation controlled by CSNK2A1 [PMID 15568999, 20044958]; MAPK1 [PMID 9687510, 11018520, 12414794, 14578350, 15522277, 15568999 and 9 more]; MAPK14 [PMID 9687510, 14578350, 15133024, 15522277, 15568999, 15728587 and 8 more]; MAPK3 [PMID 9687510, 11018520, 12414794, 14578350, 15522277, 15568999 and 9 more].
RPS6KA5 has its state changed by MAPK14 [PMID 9687510, 9792677, 9873047, 14578350, 15133024, 15522277 and 10 more].